Reaction: H2O + Deisopropyldeethylatrazine <-> NH3 + 2-Chloro-4-hydroxy-6-amino-1,3,5-triazine (SABIO-RK)
Pathways: Atrazine degradation; Microbial metabolism in diverse environments
KEGG Reaction: R05569